Pathway figure: MD2 AMP(K)s up the link between lipid accumulation and inflammation in NAFLD
Paper: MD2 AMP(K)s up the link between lipid accumulation and inflammation in NAFLD. Anneleen Heldens, et al. Clin Transl Med. 2022 Apr;12(4):e832. PMC9028087, F1
Possible Homo sapiens genes, matched automatically to the figure's text: MYD88, TBK1, TLR4

Caption: Schematic representation of the TLR4/MD2/AMPK pathway. Stimulation of TLR4/MD2 by FFA and LPS or of TNFR1 by TNFα on hepatocytes inhibits the phosphorylation of AMPK through TBK‐1. AMPK inhibition promotes hepatic steatosis through increased de novo lipogenesis and suppressed fatty acid oxidation. In addition, liver‐specific AMPK can reduce adiposity and decrease levels of leptin and resistin, and thus, AMPK inhibition can further increase obesity, inflammation and NAFLD through a vicious cycle. AMPK, AMP‐activated protein kinase; FFA, free fatty acids; LPS, lipopolysaccharide; MD2, myeloid differentiation factor 2; Srebp1, sterol regulatory element binding protein 1; TBK‐1, TANK binding protein‐1; TNFα, tumor necrosis factor α; TRIF, TIR‐domain‐containing adapter‐inducing IFN‐β; TLR4, toll‐like receptor 4
